argininosuccinate synthase (Argininosuccinate synthase, chloroplastic, At4g24830, UniProt Q9SZX3)

Organism: Arabidopsis thaliana
EC: 6.3.4.5
Copies in the complex: 4

Reactions catalysed
Adenosine triphosphate + Citrulline + L-Aspartic acid => Pyrophosphate + Adenosine monophosphate + Argininosuccinic acid